Desmosterol
KEGG compound C01802
Also called: 24-Dehydrocholesterol; Cholesta-5,24-dien-3beta-ol

[Properties]
Formula: C27H44O
Exact mass: 384.3392
Mol weight: 384.64

[Reactions]
Cholesterol + NADP+ <=> Desmosterol + H+ + NADPH (R01457, EC 1.3.1.72)
(24R,24(1)R)-Fucosterol epoxide <=> Desmosterol + Acetaldehyde (R03723, EC 4.1.2.33)
Desmosterol + Acceptor <=> 7-Dehydrodesmosterol + Reduced acceptor (R03724)
Desmosterol + S-Adenosyl-L-methionine <=> 24-Methylenecholesterol + S-Adenosyl-L-homocysteine (R03725)
Desmosterol + S-Adenosyl-L-methionine <=> Ergosta-5,7,22,24(28)-tetraen-3beta-ol + S-Adenosyl-L-homocysteine (R04763)

[Pathways]
Steroid biosynthesis (map00100)
Metabolic pathways (map01100)

[Classification]
Compounds with biological roles > Steroids > 27-Carbon atoms > Cholestane derivatives
Lipids > ST  Sterol lipids > ST01 Sterols > ST0101 Cholesterol and derivatives

[Cross-references]
CAS: 313-04-2
PubChem: 4928
ChEBI: 17737
LIPIDMAPS: LMST01010016
KNApSAcK: C00023743
PDB-CCD: MHQ[PDBj]
J-GLOBAL: J5.659F
